Pathway figure: Cell-produced SASP affects OA
Paper: Single-cell sequencing, genetics, and epigenetics reveal mesenchymal stem cell senescence in osteoarthritis (Review). Dunyong Tan, et al. Int J Mol Med. 2024 Jan;53(1). PMC10688769, F2
Text mining of the figure suggests these Homo sapiens genes: DNMT3B, MSC, SOX9, COL2A1, ADAMTS5, ADAMTS4

Caption: Cell-produced SASP affects OA. Senescent chondrocytes, senescent mesenchymal stem cells and chondrocytes in OA all produce pro-inflammatory cytokines called SASP. These factors affect the expression of cartilage-specific genes (COL2A1, aggrecan) and cartilage catabolic genes (MMP-13, ADAMTS5) through certain signaling pathways (for example, NFkB, MAPK pathway), causing cartilage destruction. Cartilage destruction further causes an inflammatory response that exacerbates ECM degradation and, eventually, leads to the worsening of osteoarthritis. ADAMTS, a disintegrin and metalloproteinase with thrombospondin motifs; COL2A1, collagen II A1; ECM, extracellular matrix; MAPK, mitogen-activated protein kinase; MMP, matrix metalloproteinases; NFkB, nuclear factor kappa-light-chain-enhancer of activated B cells; OA, osteoarthritis; SASP, senescence-associated secretory phenotype
